A KEGG ortholog group

Reactions catalysed
* Isoniazid + Hydrogen peroxide <=> Isonicotinoyl radical + Diimine + 2 H2O (R11906)

Pathways
* Drug metabolism - other enzymes (map00983)
* Phagosome (map04145)
* Neutrophil extracellular trap formation (map04613)
* Transcriptional misregulation in cancer (map05202)
* Acute myeloid leukemia (map05221)

Diseases
* Myeloperoxidase deficiency (H02025)

Functional classification
* KEGG Orthology (KO) > Brite Hierarchies > Protein families: signaling and cellular processes > Exosome
* Enzymes > 1. Oxidoreductases > 1.11  Acting on a peroxide as acceptor > 1.11.2  Peroxygenases > 1.11.2.2  this ortholog
* Exosome > Exosomal proteins > Exosomal proteins of other body fluids (saliva and urine)

The ortholog described above: myeloperoxidase
KEGG ortholog K10789
Symbol: MPO
EC: 1.11.2.2

Genes in model organisms
* Homo sapiens (human): MPO
* Mus musculus (house mouse): Mpo
* Rattus norvegicus (rat): Mpo

Cross-references
* GO: 0004601

References
* Podrez EA et al. Myeloperoxidase-generated oxidants and atherosclerosis. Free Radic Biol Med 28:1717-25 (2000) doi:10.1016/S0891-5849(00)00229-X
* Morishita K et al. Molecular cloning and characterization of cDNA for human myeloperoxidase. J Biol Chem 262:3844-51 (1987) PMID:3029127
